Candidate Mus musculus genes, from OCR of the figure and alias matching: pma, Egf, Egfr

Caption: Diagram summarizing regulation of expression of EGFR Isoforms A and Da. MAPK and PKC medicates the expression of isoform A and D by EGF or PMA. b. NRG1β induce isoform A and D expression through MAPK pathway.
Paper: Expression of EGFR isoform D is regulated by HER receptor activators in breast cancer cells. Lisandra Negrón-Vega, et al. Biochem Biophys Rep. 2022 Sep;31:101326. PMC9418195, F8
Pathway figure: Expression of EGFR isoform D is regulated by HER receptor activators in breast cancer cells
